Hexosamines
Rattus norvegicus, Comparative Toxicogenomics Database, MeSH D006595

Effects on cell and tissue processes:
- Edaravone inhibits the reaction [[Valproic Acid affects glycoprotein metabolic process] which results in increased abundance of Hexosamines], in Lung (PMID 34309930)
- [Valproic Acid affects glycoprotein metabolic process] which results in increased abundance of Hexosamines, in Lung (PMID 34309930)
- [Streptozocin affects hexose metabolic process] which results in increased abundance of Hexosamines, in Liver (PMID 32864810)
- [Zinc Sulfate results in increased abundance of Zinc] inhibits the reaction [[Streptozocin affects hexose metabolic process] which results in increased abundance of Hexosamines], in Liver (PMID 32864810)
